# SLC25A2
Organism: Homo sapiens
Identifier: Q9BXI2
Protein name: Mitochondrial ornithine transporter 2

Regulation collected from pathway and interaction resources:
- AR (Androgen receptor) regulates transcription of SLC25A2 [HTRIdb; PMID 20610535]

Intercellular roles and location: intracellular, receptor, transmembrane, transmembrane predicted